The differentiation hierarchy within the mammary epithelium and potential relationships with breast cancer subtypes
NF-κB, stem cells and breast cancer: the links get stronger. Kateryna Shostak, et al. Breast Cancer Res. 2011;13(4):214-214. PMC3236328, Figure 2

Hypothetical model of the differentiation hierarchy within the mammary epithelium and potential relationships with breast cancer subtypes. NF-κB activation through the canonical or the non-canonical pathway is depicted as p50/p65 or p52/RelB heterodimers, respectively. Cell surface markers used for the isolation of human epithelial cell subsets are shown in blue. Adapted from [,]. ER, oestrogen receptor; PR, progesterone receptor.

Possible Homo sapiens genes, matched automatically to the figure's text: RELB, CD24, KIT, ERBB2
